NOTCH1
Organism: Homo sapiens
Protein name: Neurogenic locus notch homolog protein 1

Receptors in cell-cell communication lists:
1. JAG1 (Protein jagged-1): listed by Baccin 2019 (via LIANA), HPMR (via LIANA), Kirouac 2010 (via LIANA), OmniPath ligrecextra; most lists have ligand and receptor the other way round; PMID 23086448, 7697721, 11006133, 21820430, 18495817, 18660822, 17537801, 16713569, 22390640
2. DLK2 (Protein delta homolog 2): listed by Baccin 2019 (via LIANA), OmniPath ligrecextra; most lists have ligand and receptor the other way round
3. JAG2 (Protein jagged-2): listed by Baccin 2019 (via LIANA), OmniPath ligrecextra; most lists have ligand and receptor the other way round; PMID 11006133, 16713569, 15358736
4. ADAM17 (Disintegrin and metalloproteinase domain-containing protein 17): listed by Baccin 2019 (via LIANA); most lists have ligand and receptor the other way round
5. DLL1 (Delta-like protein 1): listed by Baccin 2019 (via LIANA); most lists have ligand and receptor the other way round
6. DLL4 (Delta-like protein 4): listed by Baccin 2019 (via LIANA); most lists have ligand and receptor the other way round